Pathway figure: Changes in hepatic gene expression associated with the PPARA signalling pathway and fatty acid metabolism between broilers (n = 6) and layers (n = 6)
Paper: Evaluation of fatty acid metabolism and innate immunity interactions between commercial broiler, F1 layer × broiler cross and commercial layer strains selected for different growth potentials. Nicky-Lee Willson, et al. J Anim Sci Biotechnol. 2017;8:70. PMC5580270, F4
Text mining of the figure suggests these Homo sapiens genes: APOA1, ACACA, MDH1, CD36, ME1, GPAM, FADS6, PPARA, RXRA, SCD, FASN, ACSL1, ACLY, FABP1, LPL, ACADL, ACAA1

Caption: Changes in hepatic gene expression associated with the PPARA signalling pathway and fatty acid metabolism between broilers (n = 6) and layers (n = 6). Red boxes indicate gene upregulation in broilers, green boxes indicate gene downregulation in broilers in comparison to layers
